A KEGG ortholog group

[Reactions catalysed]
* UDP-N-acetyl-D-mannosamine + N-Acetyl-D-glucosaminyldiphosphoundecaprenol <=> UDP + N-Acetyl-beta-D-mannosaminyl-1,4-N-acetyl-D-glucosaminyldiphosphoundecaprenol (R05566)
* UDP-N-acetyl-D-mannosamine + N-Acetyl-alpha-D-glucosaminyl-diphospho-ditrans,octacis-undecaprenol <=> N-Acetyl-beta-D-mannosaminyl-(1->4)-N-acetyl-alpha-D-glucosaminyl-diphospho-ditrans,octacis-undecaprenol + UDP (R06129)

[Pathways]
* Teichoic acid biosynthesis (map00552)

[Functional classification]
* KEGG Orthology (KO) > Brite Hierarchies > Protein families: metabolism > Glycosyltransferases
* Enzymes > 2. Transferases > 2.4  Glycosyltransferases > 2.4.1  Hexosyltransferases > 2.4.1.187  this ortholog
* Glycosyltransferases > Polysaccharide > Bacterial polysaccharide (excluding LPS)
* Glycosyltransferase reactions [br08203.html] > Other reactions

Name of this ortholog: N-acetylglucosaminyldiphosphoundecaprenol N-acetyl-beta-D-mannosaminyltransferase
KEGG ortholog K05946
Symbol: tagA, tarA
EC: 2.4.1.187

[Genes in model organisms]
* Bacillus subtilis subsp. subtilis 168: tagA
* Synechocystis sp. PCC 6803: rffM

[Cross-references]
* COG: COG1922
* GO: 0047244
* CAZy: GT26

[References]
* Lazarevic V et al. Comparison of ribitol and glycerol teichoic acid genes in Bacillus subtilis W23 and 168: identical function, similar divergent organization, but different regulation. Microbiology 148:815-24 (2002) doi:10.1099/00221287-148-3-815
